Organism: Homo sapiens
Category: Metabolite Pathway / Drug Action

## Summary
Oxprenolol (also known as Trasacor or Trasicor) is a beta blocker (non-selective) that are used for treat high blood pressure or chest pain. Oxprenolol bind to beta1-adrenergic receptors in heart and vascular smooth muscle to block the binding of other adrenergic neurotransmitters such as norepinephrine, which lead to decreased blood pressure, heart rate and cardiac output. Oxprenolol can also bind beta-2 adrenergic receptors in juxtaglomerular apparatus and bronchiole smooth muscle. In juxtaglomerular apparatus, oxprenolol can prevent the production of aldosterone and angiotensin II by inhibiting renin production, which lead to prevention of water retention and vasoconstriction. In bronchiole smooth muscle, binding of oxprenolol to beta-2 adrenergic receptors can also prevent vasoconstriction.

## Proteins
Sodium/potassium-transporting ATPase subunit alpha-3 (ATP1A3, P13637); Ryanodine receptor 2 (RYR2, Q92736); ATP-binding cassette sub-family C member 8 (ABCC8, Q09428); Sodium channel protein type 5 subunit alpha (SCN5A, Q14524); ATPase, (Na+)/K+ transporting, beta 4 polypeptide (B7ZKV8); Sodium/potassium-transporting ATPase subunit gamma (FXYD2, P54710); Beta-1-syntrophin (SNTB1, Q13884); Troponin; ATP-binding cassette sub-family C member 9 (ABCC9, O60706); Sodium/potassium-transporting ATPase subunit beta-3 (ATP1B3, P54709); Potassium voltage-gated channel subfamily A member 5 (KCNA5, P22460); Disks large homolog 1 (DLG1, Q12959); Sarcoplasmic/endoplasmic reticulum calcium ATPase 2 (ATP2A2, P16615); Sodium/calcium exchanger 1 (SLC8A1, P32418); Inward rectifier potassium channel 2 (KCNJ2, P63252); Muscarinic acetylcholine receptor M2 (CHRM2, P08172); cAMP-dependent protein kinase catalytic subunit alpha (PRKACA, P17612); Sodium/potassium-transporting ATPase subunit beta-1 (ATP1B1, P05026); Sodium/potassium-transporting ATPase subunit beta-2 (ATP1B2, P14415); Voltage-dependent L-type calcium channel subunit alpha-1C (CACNA1C, Q13936); Potassium voltage-gated channel subfamily H member 2 (KCNH2, Q12809); Beta-2-syntrophin (SNTB2, Q13425); Alpha-1-syntrophin (SNTA1, Q13424); Potassium voltage-gated channel subfamily KQT member 1 (KCNQ1, P51787); Sodium/potassium-transporting ATPase subunit alpha-4 (ATP1A4, Q13733); Cardiac phospholamban (PLN, P26678); Potassium/sodium hyperpolarization-activated cyclic nucleotide-gated channel 4 (HCN4, Q9Y3Q4); Sodium/potassium-transporting ATPase subunit alpha-1 (ATP1A1, P05023); Voltage-dependent calcium channel subunit alpha-2/delta-2 (CACNA2D2, Q9NY47); Voltage-dependent T-type calcium channel subunit alpha-1G (CACNA1G, O43497); ATP-sensitive inward rectifier potassium channel 11 (KCNJ11, Q14654); Voltage-dependent T-type calcium channel subunit alpha-1H (CACNA1H, O95180); Voltage-dependent L-type calcium channel subunit beta-1 (CACNB1, Q02641); Beta-1 adrenergic receptor (ADRB1, P08588); cAMP-dependent protein kinase type I-alpha regulatory subunit (PRKAR1A, P10644); Potassium voltage-gated channel subfamily E member 1 (KCNE1, P15382); Kv channel-interacting protein 2 (KCNIP2, Q9NS61); Potassium voltage-gated channel subfamily E member 2 (KCNE2, Q9Y6J6); G protein-activated inward rectifier potassium channel 1 (KCNJ3, P48549); G protein-activated inward rectifier potassium channel 4 (KCNJ5, P48544); Inward rectifier potassium channel 4 (KCNJ4, P48050); Potassium voltage-gated channel subfamily D member 3 (KCND3, Q9UK17); Potassium channel subfamily K member 1 (KCNK1, O00180); Sodium/potassium-transporting ATPase subunit alpha-2 (ATP1A2, P50993); ATP-sensitive inward rectifier potassium channel 8 (KCNJ8, Q15842); Putative Dol-P-Glc:Glc(2)Man(9)GlcNAc(2)-PP-Dol alpha-1,2-glucosyltransferase (ALG10B, Q5I7T1); Tropomyosin beta chain (TPM2, P07951); Tropomyosin alpha-1 chain (TPM1, P09493)

## Metabolites
Adenosine diphosphate; Adenosine triphosphate; Calcium; Oxprenolol; Phosphate; Potassium; Sodium; Water

## Reactions
1. Transport: 3 Sodium [Extracellular Space] + Calcium [Cytosol] => Calcium [Extracellular Space] + 3 Sodium [Cytosol]; transporter: Sodium/calcium exchanger 1 (SLC8A1)
2. Transport: Potassium [Cytosol] => Potassium [Extracellular Space]; transporter: Potassium channel subfamily K member 1 (KCNK1), ATP-sensitive inward rectifier potassium channel (IKATP) (KCNJ8, ABCC8, KCNJ11, ABCC9), Voltage-gated rapid delayed rectifying potassium channel (IKr) (KCNE2, KCNH2, ALG10B), Inward rectifier potassium channel (IK1) (KCNJ2, KCNJ4), Voltage-gated slow delayed rectifying potassium channel (IK5) (KCNQ1, KCNE1), Voltage-gated ultra rapid delayed rectifying potassium channel (DLG1, KCNA5), Voltage-gated rapidly activating transient outward delayed rectifying potassium channel (IKto) (KCNIP2, KCND3), Acetylcholine-activated potassium channel (IKACh) (KCNJ5, KCNJ3)
3. Transport: Sodium [Extracellular Space] + Potassium [Cytosol] => Sodium [Cytosol] + Potassium [Extracellular Space]; transporter: Potassium/sodium hyperpolarization-activated cyclic nucleotide-gated channel 4 (HCN4)
4. Transport: 3 Sodium [Cytosol] + 2 Potassium [Extracellular Space] => 3 Sodium [Extracellular Space] + 2 Potassium [Cytosol]; transporter: Sodium/potassium ATPase (ATP1B2, ATP1A1, ATP1B1, FXYD2, ATP1A4, ATP1A2, ATP1B3, ATP1A3)
5. Transport: Sodium [Extracellular Space] => Sodium [Cytosol]; transporter: Voltage-gated sodium channel (INa) (SCN5A, SNTB1, SNTB2, SNTA1)
6. Transport: Calcium [Extracellular Space] => Calcium [Cytosol]; transporter: Voltage-gated T-type calcium channel (ICaT) (CACNA1G, CACNA1H), Voltage-depenent L-type calcium channel (CACNA2D2, CACNB1, CACNA1C)
7. Transport: Calcium [Cytosol] => Calcium [sarcoplasmic reticulum]; transporter: Ryanodine receptor 2 (RYR2)
8. Adenosine triphosphate [Cardiomyocyte, Cytosol] + Water [Cardiomyocyte, Cytosol] + Calcium [Cardiomyocyte, Cytosol] => Adenosine diphosphate [Cardiomyocyte, Cytosol] + Phosphate [Cardiomyocyte, Cytosol] + Calcium [Cardiomyocyte, sarcoplasmic reticulum]; enzyme: Sarcoplasmic/endoplasmic reticulum calcium ATPase 2 (ATP2A2) in sarcoplasmic reticulum; EC 3.6.3.8
9. Troponin + Calcium => Calcium_Troponin; in Cytoplasm

## Regulation
Activation (+): cAMP-dependent protein kinase catalytic subunit alpha (PRKACA) [Cytosol]; cAMP-dependent protein kinase type I-alpha regulatory subunit (PRKAR1A) [Cytosol]; G-protein signalling cascade; Beta-1 adrenergic receptor (ADRB1) [Cell Membrane]
Activation (+): cAMP-dependent protein kinase catalytic subunit alpha (PRKACA) [Cytosol]; cAMP-dependent protein kinase catalytic subunit alpha activates Voltage-depenent L-type calcium channel; Voltage-depenent L-type calcium channel (CACNA2D2, CACNA1C, CACNB1) [Cell Membrane]
Activation (+): cAMP-dependent protein kinase catalytic subunit alpha (PRKACA) [Cytosol]; cAMP-dependent protein kinase catalytic subunit alpha activates Ryanodine receptor 2; Ryanodine receptor 2 (RYR2) [sarcoplasmic reticulum]
Activation (+): Calcium [Cytosol]; Calcium activates Ryanodine receptor 2; Ryanodine receptor 2 (RYR2) [sarcoplasmic reticulum]
Inhibition (-): Oxprenolol; Beta-1 adrenergic receptor (ADRB1); Oxprenolol inhibition of Beta-1 adrenergic receptor
Activation (+): G-protein signalling cascade; Muscarinic acetylcholine receptor M2 (CHRM2) [Cell Membrane]; Acetylcholine-activated potassium channel (IKACh) (KCNJ5, KCNJ3)
Inhibition (-): Cardiac phospholamban inhibits Sarcoplasmic/endoplasmic reticulum calcium ATPase 2; Sarcoplasmic/endoplasmic reticulum calcium ATPase 2 (ATP2A2); Cardiac phospholamban (PLN) [sarcoplasmic reticulum]
[Calcium:Troponin] activates (+) Tropomyosin (TPM1, TPM2)

## Linked pathways
Muscle Contraction via Tropomyosin; G-protein signalling cascade; Cardiac phospholamban inhibits Sarcoplasmic/endoplasmic reticulum calcium ATPase 2; Oxprenolol inhibition of Beta-1 adrenergic receptor; cAMP-dependent protein kinase catalytic subunit alpha activates Voltage-depenent L-type calcium channel; cAMP-dependent protein kinase catalytic subunit alpha activates Ryanodine receptor 2; Calcium activates Ryanodine receptor 2

## References
PMID 2825170, PMID 10477438, PMID 15164054, PMID 2430951, PMID 7536695, PMID 14702039, PMID 12953268, PMID 12539047, PMID 15174025

Pathway: Oxprenolol Action Pathway (SMP0000304, PW000372)